# SO1703 regulon

Organism: Shewanella denitrificans OS217
Source: RegPrecise 3
Regulator type: Transcription factor
Regulation mode: repressor
Size: 3 genes in 1 operons
Method: comparative genomics reconstruction; positions are relative to the first gene's start codon

Regulated operons:
- SO1703-Shew_3566-Sden_2206. Site: TATTCATCAGATGGGGAATT at -64 (score 5.7). Genes: SO1703 (Sden_2204): Transcriptional regulator, TetR family; Shew_3566 (Sden_2205): efflux transporter, RND family, MFP subunit; Sden_2206: Acriflavin resistance transporter, membrane protein.

Biological process: Multidrug resistance
Regulator family: TetR
Regulator locus tag: Sden_2204
Regulog: SO1703 - Shewanellaceae
